hair cell development enabled by ptpn11a (D.rerio)
Organism: Danio rerio
Type: Gene Ontology causal activity model

Activities:
1. activity of ptpn11a [PMID 32737134]
   is causally upstream of or within otolith development [PMID 32737134]
2. activity of ptpn11a [PMID 32737134]
   is causally upstream of or within neuromast hair cell development [PMID 32737134]

Gene products: ptpn11a